# AT1G31550, GDSL esterase/lipase (Arabidopsis thaliana)

Lipid-related gene in the LIPID MAPS Proteome Database (LMP010265). Gene ID 840045. UniProt Q9C857.

Synonyms: T8E3.19; T8E3_19
Alternate names: GDSL esterase/lipase
EC Number: 3.1.1.-
Similarity: Belongs to the 'GDSL' lipolytic enzyme family. {ECO:0000305}.
Subcellular Location: Secreted {ECO:0000305}.
BioCyc pathways: sinapate ester biosynthesis
GO function: hydrolase activity, acting on ester bonds (IEA)
GO process: lipid catabolic process (IEA)
GO component: extracellular region (IEA); vacuole (IDA)
Domains: Lipase, GDSL